MNXR192408: Arsenite transport via diffusion (extracellular to periplasm)

Reaction: arsenous acid [side 1] = arsenous acid [side 2]
Mass and charge balanced. Transport between compartments.
Compounds:
- arsenous acid (MNXM739275; chebi:49900), H3AsO3, charge 0, SMILES [H]O[As](O[H])O[H]

The same reaction in each source database:
- BiGG ASO3tex (Arsenite transport via diffusion (extracellular to periplasm)): Arsenite [periplasm] = Arsenite [extracellular]
- BiGG ASO3tex_1 (Arsenite transport via diffusion (extracellular to cytoplasm)): Arsenite [extracellular] = Arsenite [cytosol]
- BiGG EX_aso3_e (Arsenite exchange): Arsenite [model boundary] = Arsenite [extracellular]
- MetaCyc TRANS-RXN0-551: arsenous acid [outside] <=> arsenous acid [inside]
